One subsystem of Koduru2022 - Leuconostoc mesenteroides subsp. mesenteroides ATCC 8293 (BioModels MODEL2311240001), a genome-scale metabolic model of Leuconostoc mesenteroides subsp. mesenteroides ATCC 8293: 5 reactions and 5 genes.

reaction | equation | compartment | EC | gene rule | PMID
malate dehydrogenase | L-Malate + Nicotinamide adenine dinucleotide phosphate ⇌ Proton + Nicotinamide adenine dinucleotide phosphate - reduced + Oxaloacetate | cytoplasm | 1.1.99.16 | LEUM_RS04905 | -
malate dehydrogenase | L-Malate + Nicotinamide adenine dinucleotide ⇌ Proton + Nicotinamide adenine dinucleotide - reduced + Oxaloacetate | cytoplasm | 1.1.1.37 | LEUM_RS00385 or LEUM_RS04905 | -
isocitrate dehydrogenase (NADP) | Isocitrate + Nicotinamide adenine dinucleotide phosphate → 2-Oxoglutarate + Carbon dioxide + Nicotinamide adenine dinucleotide phosphate - reduced | cytoplasm | 1.1.1.42 | leuB [LEUM_RS09885] | -
2-Oxoglutarate dehydrogenase complex | 2-Oxoglutarate + Coenzyme A + Nicotinamide adenine dinucleotide ⇌ Carbon dioxide + Nicotinamide adenine dinucleotide - reduced + Succinyl-CoA | cytoplasm | 1.8.1.4 | lpdA [LEUM_RS03605] | -
Succinate dehydrogenase | Flavin adenine dinucleotide oxidized + Succinate ⇌ Flavin adenine dinucleotide reduced + Fumarate | cytoplasm | 1.3.99.1 | LEUM_RS04265 | -

Genes: LEUM_RS04905, LEUM_RS00385, leuB, lpdA, LEUM_RS04265

Subsystem: Citrate cycle